Relations of Homo sapiens WHAMMP2 in Comparative Toxicogenomics Database, through Pathway Commons

WHAMMP2 is affected by 17beta-estradiol [PMID 31614463]; Lactic Acid [PMID 30851411]; N,N-diethyl-m-toluamide [PMID 28991164]; S-(1,2-dichlorovinyl)-L-cysteine [PMID 35811015]; bisphenol A [PMID 31715268]; fipronil [PMID 28991164]; lipopolysaccharide [PMID 35811015]; perfluorooctane-1-sulfonic acid [PMID 27153767]; valproic acid [PMID 29154799].